Olfr164 (MGI:MGI:3029998)
Organism: Mus musculus
Type: Gene Ontology causal activity model

Annotated activities:
- Or2m12 acts causally upstream of or within sensory perception of smell [sequence alignment: PMID 14611657]
- Or2m12 acts causally upstream of or within G protein-coupled receptor signaling pathway [sequence alignment: PMID 14611657]
- Or2m12 has olfactory receptor activity [sequence alignment: PMID 14611657]
Other statements:
- Or2m12 (located in membrane) [sequence alignment: PMID 14611657]